Clorgyline
Sus scrofa, Comparative Toxicogenomics Database, MeSH D003010

Clorgyline analog results in decreased activity of protein:
- MAOA (PMID 33359020)
